Regulon: NifA-1 regulon
Organism: Desulfovibrio vulgaris str. Miyazaki F
Source: RegPrecise 3
Regulator type: Transcription factor
Size: 25 genes in 11 operons
Method: comparative genomics reconstruction; positions are relative to the first gene's start codon
Biological process: Nitrogen assimilation
Regulator family: Fis
Regulator locus tag: DvMF_0608
Regulog: NifA-1 - Desulfovibrionales

Regulated operons:
Operon glnA
  Site: TTTACAATGATGTCAA at -203 (score 4.9)
  glnA (DvMF_2099): Glutamine synthetase type I (EC 6.3.1.2)
Operon DVU0671
  Site: TTCGCGAAATTGTAAA at -369 (score 3.7)
  DVU0671 (DvMF_2665): Ferredoxin-dependent glutamate synthase
Operon glnQ-DvMF_3152-gltJ-DvMF_3154
  Sites: TTTACGTTTTTGTTAA at -340 (score 4.6); CTGACAATATGGTAAA at -67 (score 4.7)
  glnQ (DvMF_3151): ABC-type polar amino acid transport system, ATPase component
  DvMF_3152: amino acid ABC transporter, periplasmic amino acid-binding protein
  gltJ (DvMF_3153): amino acid ABC transproter, permease protein, His/Glu/Gln/Arg/opine family
  DvMF_3154: amino acid ABC transporter, permease protein, His/Glu/Gln/Arg/opine family
Operon amtB-glnB-glnD
  Sites: TTTACAAAAAAGAAAC at -208 (score 4.1); GTTACCAAAATGGAAA at -176 (score 4.3); TTACCAAAATGGAAAA at -175 (score 3.9)
  amtB (DvMF_0866): Ammonium transporter
  glnB (DvMF_0865): Nitrogen regulatory protein P-II
  glnD (DvMF_0864): UTP-GlnB uridylyltransferase, GlnD
Operon DvMF_2387-DvMF_2388
  Sites: GTGGCAAAAATGTAAT at -176 (score 4.1); AGTACAAATATGTAAT at -153 (score 4.2); TTGCCGTTTTTGGAAT at -101 (score 3.8)
  DvMF_2387: putative glutamate synthase, large subunit (domain 1)
  DvMF_2388: glutamate synthase, iron-sulfur cluster-binding subunit, putative
Operon DvMF_2788-DvMF_2787-DvMF_2786
  Sites: CTGACAATTTCGCAAA at -305 (score 4.1); GAAACATTAATGTCAA at -177 (score 4.2)
  DvMF_2788: amino acid ABC transporter, ATP-binding protein
  DvMF_2787: amino acid ABC transporter, amino acid-binding protein
  DvMF_2786: Glutamine-binding periplasmic protein/glutamine transport system permease protein
Operon nifA-2
  Sites: TATTCAAAAATGGTAT at -170 (score 3.6); TTTCGATAATTGTAAA at -138 (score 4.4)
  nifA-2 (DvMF_2528): transcriptional regulator, NifA, Fis Family
Operon glnN
  Sites: GTTACAAGTTTGCAAA at -332 (score 3.9); TGAACGAATTTGTAAA at -288 (score 3.9); GAAACAAATTTGTAAG at -54 (score 4)
  glnN (DvMF_1590): Glutamine synthetase type III, GlnN (EC 6.3.1.2)
Operon amtB2-glnB2
  Sites: TTTTCAAAAATGTAAT at -419 (score 4.8); AATGCAAATATGTAAA at -270 (score 4.1); TATACAAAAATGTTAT at -238 (score 4.4)
  amtB2 (DvMF_3023): Ammonium transporter
  glnB2 (DvMF_3024): Nitrogen regulatory protein P-II
Operon DvMF_0611-iorA-iorB-nifA-1
  Site: TTGACATTTCTGTAAT at -92 (score 4.8)
  DvMF_0611: hypothetical protein
  iorA (DvMF_0610): indolepyruvate ferredoxin oxidoreductase, alpha subunit, putative
  iorB (DvMF_0609): indolepyruvate ferredoxin oxidoreductase, beta subunit, putative
  nifA-1 (DvMF_0608): transcriptional regulator, NifA subfamily, Fis Family
Operon gltB-1-DvMF_0545-gltB
  Site: AGAACAAAAATGTTAT at -403 (score 3.5)
  gltB-1 (DvMF_0546): Glutamate synthase, large subunit (gltB-1)
  DvMF_0545: glutamate synthase, amidotransferase subunit, putative
  gltB (DvMF_0544): Glutamate synthase, large subunit (gltB)
